One subsystem of iEcSMS35_1347, a genome-scale metabolic model of Escherichia coli SMS-3-5: 14 reactions and 14 genes.

1. D-serine dehydrogenase
   NADP+ + D-Serine <=> 2-Aminomalonate semialdehyde + H+ + NADPH  (cytosol)
   Genes: EcSMS35_1626

2. L-serine dehydrogenase, EC 1.1.1.276
   NADP+ + L-Serine <=> 2-Aminomalonate semialdehyde + H+ + NADPH  (cytosol)
   Genes: EcSMS35_1626

3. Glycerate kinase, EC 2.7.1.31, 2.7.1.165
   ATP + (R)-Glycerate => D-Glycerate 2-phosphate + ADP + H+  (cytosol)
   Genes: garK

4. N-methyltryptophan oxidase, EC 1.5.3.2
   N-Methyltryptophan + H2O + O2 => Formaldehyde + Hydrogen peroxide + L-Tryptophan  (cytosol)
   Genes: solA

5. Phosphoglycerate dehydrogenase, EC 1.1.1.95
   3-Phospho-D-glycerate + NAD+ => 3-Phosphohydroxypyruvate + H+ + NADH  (cytosol)
   Genes: serA

6. Phosphoserine transaminase, EC 2.6.1.52
   3-Phosphohydroxypyruvate + L-Glutamate => 2-Oxoglutarate + O-Phospho-L-serine  (cytosol)
   Genes: serC

7. Phosphoserine phosphatase (L-serine), EC 3.1.3.3
   H2O + O-Phospho-L-serine => Phosphate + L-Serine  (cytosol)
   Genes: serB

8. Glycine hydroxymethyltransferase, reversible, EC 2.1.2.1
   L-Serine + 5,6,7,8-Tetrahydrofolate <=> Glycine + H2O + 5,10-Methylenetetrahydrofolate  (cytosol)
   Genes: glyA

9. Glycine C-acetyltransferase, EC 2.3.1.29, 2.3.1.37
   Acetyl-CoA + Glycine <=> L-2-Amino-3-oxobutanoate + CoA  (cytosol)
   Genes: kbl

10. L-serine deaminase, EC 4.3.1.15, 4.3.1.19, 4.3.1.17
   L-Serine => Ammonium + Pyruvate  (cytosol)
   Genes: tdcG or sdaA or sdaA or tnaA

11. Phospho-L-serine phosphatase (periplasmic), EC 3.1.3.3
   H2O + O-Phospho-L-serine => Phosphate + L-Serine  (periplasm)
   Genes: aphA

12. Sarcosine oxidase, EC 1.5.3.1
   H2O + O2 + Sarcosine => Formaldehyde + Glycine + Hydrogen peroxide  (cytosol)
   Genes: solA

13. D-serine deaminase, EC 4.3.1.18
   D-Serine => Ammonium + Pyruvate  (cytosol)
   Genes: dsdA

14. L-threonine dehydrogenase, EC 1.1.1.103
   NAD+ + L-Threonine => L-2-Amino-3-oxobutanoate + H+ + NADH  (cytosol)
   Genes: tdh

Subsystem: Glycine and Serine Metabolism